Thymine dimer
KEGG compound C17509
Also called: Cyclobutadithymine (in DNA); cis-syn Thymine dimer; T-T dimer

Properties
  Formula: C20H28N4O15P2(C5H8O5PR)n(C5H8O5PR)n

Reactions
  Thymine dimer <=> Two thymine residues (in DNA) (R08765, EC 4.1.99.3)

Cross-references
  PubChem: 96023855
  ChEBI: 81145
